Organism: Homo sapiens
Source: CellChatDB v2

Ligand -> receptor pairs (+ joins subunits):
NRG1 -> ERBB3 (secreted signaling; KEGG: hsa04012)
NRG1 -> ERBB2+ERBB3 (secreted signaling; KEGG: hsa04012)
NRG1 -> ERBB4 (secreted signaling; KEGG: hsa04012)
NRG1 -> ERBB2+ERBB4 (secreted signaling; KEGG: hsa04012)
NRG2 -> ERBB3 (secreted signaling; KEGG: hsa04012)
NRG2 -> ERBB2+ERBB3 (secreted signaling; KEGG: hsa04012)
NRG2 -> ERBB4 (secreted signaling; KEGG: hsa04012)
NRG2 -> ERBB2+ERBB4 (secreted signaling; KEGG: hsa04012)
NRG3 -> ERBB4 (secreted signaling; KEGG: hsa04012)
NRG3 -> ERBB2+ERBB4 (secreted signaling; KEGG: hsa04012)
NRG4 -> ERBB4 (secreted signaling; KEGG: hsa04012)
NRG4 -> ERBB2+ERBB4 (secreted signaling; KEGG: hsa04012)
NRG1 -> ITGAV+ITGB3 (secreted signaling; PMID 20682778)
NRG1 -> ITGA6+ITGB4 (secreted signaling; PMID 20682778)

Ligand-side genes: NRG1 (Pro-neuregulin-1, membrane-bound isoform); NRG2 (Pro-neuregulin-2, membrane-bound isoform); NRG3 (Pro-neuregulin-3, membrane-bound isoform); NRG4 (Pro-neuregulin-4, membrane-bound isoform)
Receptor genes: ERBB2 (Receptor tyrosine-protein kinase erbB-2); ERBB3 (Receptor tyrosine-protein kinase erbB-3); ERBB4 (Receptor tyrosine-protein kinase erbB-4); ITGA6 (Integrin alpha-6); ITGAV (Integrin alpha-V); ITGB3 (Integrin beta-3); ITGB4 (Integrin beta-4)

Signalling family: NRG signalling